Tbx5: innate immunity interactions
Curated in InnateDB. Organism: Mus musculus.

- Tbx5 physically associates with Cdk2 promoter (physical association; Cdk2 DNA). chromatin immunoprecipitation assay, heart ventricle, PMID 24858909
- Tbx5 physically associates with Cdk4 promoter (physical association; Cdk4 DNA). chromatin immunoprecipitation assay, heart ventricle, PMID 24858909
- Tbx5 physically associates with Gata4 (physical association). anti bait coimmunoprecipitation, heart ventricle, PMID 24858909